# 2-amino-4,5-dihydroxy-6-oxo-7-(phosphooxy)heptanoate synthase
EC 4.1.2.56
Class: Lyases > Carbon-carbon lyases > Aldehyde-lyases
Systematic name: 2-amino-4,5-dihydroxy-6-oxo-7-(phosphooxy)heptanoate L-aspartate 4-semialdehyde-lyase (glycerone phosphate-forming)
Also called: griI (gene name)

## Reaction
* 2-amino-4,5-dihydroxy-6-oxo-7-(phosphooxy)heptanoate = glycerone phosphate + L-aspartate 4-semialdehyde

## Reactions in KEGG
* 2-Amino-4,5-dihydroxy-6-oxo-7-(phosphooxy)heptanoate <=> Glycerone phosphate + L-Aspartate 4-semialdehyde (R10673)

## Substrates
* 2-amino-4,5-dihydroxy-6-oxo-7-(phosphooxy)heptanoate

## Products
* glycerone phosphate; L-aspartate 4-semialdehyde

## Pathways
* Biosynthesis of various other secondary metabolites (map00997)
* Metabolic pathways (map01100)
* Biosynthesis of secondary metabolites (map01110)

## Comment
* Part of the pathway for the biosynthesis of grixazone, a mixture of yellow pigments produced by the bacterium Streptomyces griseus.

## Orthologs
* 2-amino-4,5-dihydroxy-6-oxo-7-(phosphooxy)heptanoate synthase (griI, K18287)

## History
* EC 4.1.2.56 created 2014

## References
* Suzuki H et al. Novel benzene ring biosynthesis from C(3) and C(4) primary metabolites by two enzymes. J Biol Chem 281:36944-51 (2006) PMID:17003031
